Signed pathway graph from NCI-PID. Organism: Homo sapiens.

Axin1/GSK3beta/PIN1/PP2A-B56alpha activates or gives rise to (+) MYC/Max
FBXW7 activates or gives rise to (+) MYC/Max
Fbw7-alpha/USP28 activates or gives rise to (+) MYC/Max
SKP2 activates or gives rise to (+) MYC/Max
MYC/Max activates or gives rise to (+) MYC/Max
MYC/Max promotes (+) proteasomal ubiquitin-dependent protein catabolic process (process)
MYC/Max/HBP1 is a complex of HBP1, MYC/Max
MAX is released or formed from MYC/Max
MYC/Max/PML4 is a complex of PML4, MYC/Max
MYC/Max/DNA replication preinitiation complex is a complex of DNA replication preinitiation complex, MYC/Max
MYC/Max/TRRAP/TIP60/TIP49A/TIP49B/BAF53 is a complex of ACTL6A, TIP49A/TIP49B, TRRAP/TIP60, MYC/Max
MYC/Max/MIZ-1 is a complex of ZBTB17, MYC/Max
MYC/Max/TRRAP/GCN5/STAF65G/SPT3/TAF9/TAF10/TAF12/core Mediator is a complex of core mediator complex, TAF12, TAF10, TAF9, SPT3, SUPT7L, TRRAP/GCN5, MYC/Max
MYC/Max/p14ARF is a complex of p14ARF, MYC/Max
MYC/Max/P-TEFb is a complex of positive transcription elongation factor complex b, MYC/Max
MYC is released or formed from PAK2, response to stress, MYC/Max

Genes (16): ACTL6A, CDKN2A, FBXW7, HBP1, MAX, MYC, PAK2, PIN1, SKP2, SUPT7L, TAF10, TAF12, TAF9, TRRAP, USP28, ZBTB17

Pathway: C-MYC pathway